RETSAT (Homo sapiens): relations recorded in PathBank
The pairs below are inferred automatically from reactions and complexes. Any citations are for those, not for the pair itself.

RETSAT catalyses a step that follows the step catalysed by CHDH.
RETSAT catalyses a step that precedes the step catalysed by CHDH.